Chlortetracycline Action Pathway (SMP0126769, PW128373)

Organism: Homo sapiens
Category: Metabolite Pathway / Drug Action

Summary:
Chlortetracycline is a tetracycline antibiotic commonly used for veterinary practice, that is commonly administered via topical ointment. Chlortetracycline acts by competing for the A site of the bacterial ribosome, by doing so the tRNA cannot bind to the site and thus no more amino acids cannot be added to the peptide chain. Ultimately leading to protein synthesis and halting growth and reproduction, as proteins cannot be synthesized that are necessary for bacteria cell reproduction.

Compounds and other labels in the diagram:
Amino acids; Bacterial Ribosome; Chlortetracycline

References:
PMID 14632995, PMID 33673086, PMID 35286074